Succinate Signalling During Inflammation (SMP0084634, PW085652)

Organism: Homo sapiens
Category: Protein Pathway / Immunological; Gene Regulatory; Cellular Response

Description
Succinate is the anionic form of succinic acid found in the body, and it is a compound generated as part of the Krebs cycle. Succinate is involved in ATP production as a part of the Krebs cycle, and can also be important in extracellular signaling when it binds to the G-protein coupled receptor GPR91, also known as the succinate receptor 1. When succinic acid binds to the succinate receptor 1 and activates it, an activating signal is sent to 1-phosphatidylinositol 4,5-bisohosphate phosphodiesterase beta-1 (PLCB1). This enzyme cleaves phosphatidylinositol 4,5-bisphosphate (PIP2) into inositol 1,3,4-triphosphate (IP3) and diacylglycerol (DG). IP3 then activates an IP3 sensitive calcium channel, increasing the concentration of intracellular calcium. This then activates nitric oxide synthase, producing nitric oxide in the cell. It also activates mitogen-activated protein kinase 11 (MAPK11), which in turn activates the cyclic AMP-responsive element-binding protein 1 (CREB1), which stimulates the transcription of DNA. The increased calcium levels can also activate prostaglandin G/H synthase 1 which synthesizes prostaglandins, hormone-like compounds with vasodilating effects that are present in the inflammatory response. DG also serves as an activator in this pathway, activating protein kinase C alpha type. This activates mitogen-activated protein kinases 1 and 3 (MAPK1 and MAPK3), which then lead to the production of prostaglandin E2, as well as the activation of prostaglandin G/H synthase 1. Protein kinase C alpha type can also activate the NF-kappa-B essential modulator, releasing the nuclear factor NF-kappa-B p105 subunit, which then makes its way into the nucleus, where it stimulates transcription of DNA necessary for the inflammatory response.

Reactions and transport
1. Transport: Nuclear factor NF-kappa-B p105 subunit (NFKB1) [Nucleus] => Nuclear factor NF-kappa-B p105 subunit (NFKB1) [Cytoplasm]
2. Inhibitor of nuclear factor kappa-B kinase subunit beta (IKBKB) + Nuclear factor NF-kappa-B p105 subunit (NFKB1) => Nuclear factor NF-kappa-B p105 subunit (NFKB1); catalyst: Inhibitor of nuclear factor kappa-B kinase (IKBKB, CHUK, IKBKG); in Cytoplasm
3. PIP2(18:1(11Z)/20:3(8Z,11Z,14Z)) => Inositol 1,3,4-trisphosphate + DG(16:0/20:4(5Z,8Z,11Z,14Z)/0:0); catalyst: 1-phosphatidylinositol 4,5-bisphosphate phosphodiesterase beta-1 (PLCB1); EC 3.1.4.11; in Cytoplasm

Regulation
Succinate receptor 1 (SUCNR1) activates (+) Phospholipase C, beta 1
Calcium activates (+) Mitogen-activated protein kinase 11 (MAPK11)
Inositol 1,3,4-trisphosphate activates (+) Calcium
Nitric-oxide synthase, endothelial (NOS3) activates (+) Nitric oxide
Calcium activates (+) Nitric-oxide synthase, endothelial (NOS3)
Protein kinase C activates (+) ERK1, ERK2 (MAPK3, MAPK1)
DG(16:0/20:4(5Z,8Z,11Z,14Z)/0:0) activates (+) Protein kinase C
ERK1, ERK2 (MAPK3, MAPK1) activates (+) COX1 homodimer complex
Protein kinase C activates (+) Inhibitor of nuclear factor kappa-B kinase (IKBKB, CHUK, IKBKG)
COX1 homodimer complex activates (+) Prostaglandin E2
Mitogen-activated protein kinase 11 (MAPK11) activates (+) Cyclic AMP-responsive element-binding protein 1 (CREB1)
Succinic acid activates (+) Succinate receptor 1 (SUCNR1)

Proteins
Protein kinase C alpha type (PRKCA, P17252); Succinate receptor 1 (SUCNR1, Q9BXA5); Inhibitor of nuclear factor kappa-B kinase subunit beta (IKBKB, O14920); Mitogen-activated protein kinase 3 (MAPK3, P27361); 1-phosphatidylinositol 4,5-bisphosphate phosphodiesterase beta-1 (PLCB1, Q9NQ66); Inhibitor of nuclear factor kappa-B kinase subunit alpha (CHUK, O15111); Mitogen-activated protein kinase 1 (MAPK1, P28482); Cyclic AMP-responsive element-binding protein 1 (CREB1, P16220); Mitogen-activated protein kinase 11 (MAPK11, Q15759); Prostaglandin G/H synthase 1 (PTGS1, P23219); Nitric oxide synthase, endothelial (NOS3, P29474); NF-kappa-B essential modulator (IKBKG, Q9Y6K9); Nuclear factor NF-kappa-B p105 subunit (NFKB1, P19838)

Metabolites
Calcium; DG(16:0/20:4(5Z,8Z,11Z,14Z)/0:0); Inositol 1,3,4-trisphosphate; Nitric oxide; PIP2(18:1(11Z)/20:3(8Z,11Z,14Z)); Prostaglandin E2; Succinic acid

References
PMID 24361092, PMID 25352636, PMID 11118617, PMID 10760467, PMID 9628581, PMID 11273702, PMID 14702039, PMID 16641997